Anticonvulsants
Rattus norvegicus, Comparative Toxicogenomics Database, MeSH D000927

Interactions in context:
- ABCC2 protein affects the transport of Anticonvulsants (PMID 14636316)
